EC 2.7.2.3: phosphoglycerate kinase (BRENDA) (part 10 of 10)
Reaction: ATP + 3-phospho-D-glycerate = ADP + 3-phospho-D-glyceroyl phosphate

Kumar, R.; Doharey, P.K.; Saxena, J.K.; Rathaur, S. Molecular cloning, purification and characterization of Brugia malayi phosphoglycerate kinase (2017), Protein Expr. Purif., 132, 152-163 .
Organisms: Brugia malayi
Protein: bma-pgk-1 (A0A0H5S3P5)
Natural substrates and products: ATP + 3-phospho-D-glycerate <=> ADP + 3-phospho-D-glyceroyl phosphate
Metals and ions: Mg2+ (10 mM used in assay conditions)
Inhibitors (-): 5,5'-dithiobis(2-nitrobenzoic acid) (59% inhibition at 0.002 mM); albendazole (67% inhibition at 0.03 mM); clorsulon (competitive inhibitor, 85% inhibition at 0.015 mM); iodoacetamide (83% inhibition at 2 mM); ivermectin (41% inhibition at 0.04 mM); N-ethylmaleimide (59% inhibition at 0.015 mM)
Ki: 0.00188 mM for clorsulon (at pH 8.5 and 25°C); 0.03539 mM for albendazole (at pH 8.5 and 25°C)
IC50: 0.0008 mM for clorsulon (at pH 8.5 and 25°C); 0.0018 mM for 5,5'-dithiobis(2-nitrobenzoic acid) (at pH 8.5 and 25°C); 0.01 mM for N-ethylmaleimide (at pH 8.5 and 25°C); 0.02 mM for albendazole (at pH 8.5 and 25°C); 0.05 mM for ivermectin (at pH 8.5 and 25°C); 1.4 mM for iodoacetamide (at pH 8.5 and 25°C)
KM: 0.961 mM for ATP (at pH 8.5 and 25°C); 1.77 mM for 3-phospho-D-glycerate (at pH 8.5 and 25°C)
Subunits: x * 45000, SDS-PAGE
pH optimum: 8.5
pH range: 8-8.5 (the enzyme is active in the pH range 8.0-8.5 with maximal activity at pH 8.5 and a rapid decline in the activity outside this pH range)
Temperature optimum: 25 °C
Cloning: expressed in Escherichia coli BL21 cells
Purification: Ni-NTA agarose column chromatography
Names used: 3-phosphoglycerate kinase; PGK

Park, H.J.; Lee, W.Y.; Park, C.; Hong, K.H.; Kim, J.H.; Song, H. Species-specific expression of phosphoglycerate kinase 2 (PGK2) in the developing porcine testis (2018), Theriogenology, 110, 158-167 .
Organisms: Mus musculus, Sus scrofa
Protein: Pgk2 (P09041) [Mus musculus]; PGK2 (Q6RI85) [Sus scrofa]
Natural substrates and products: ADP + 3-phospho-D-glyceroyl phosphate <=> ATP + 3-phospho-D-glycerate [Mus musculus, Sus scrofa]
Source tissue: spermatid (exclusively expressed in spermatids) [Mus musculus]; testis [Mus musculus]; testis (prepubertal and postpubertal testes of pigs) [Sus scrofa]
Subunits: x * 45000, SDS-PAGE [Mus musculus, Sus scrofa]
Names used: PGK2 [Mus musculus, Sus scrofa]; phosphoglycerate kinase 2 [Mus musculus, Sus scrofa]